Mediating pathways of environmental controls on SOC fractions (POC, MAOC) in semi-dry zones
Unravelling depth-dependent pedoclimatic controls on measurable soil organic carbon fractions across climatic gradients in Australian agricultural soils. Huirong Jing, et al. Sci Rep. 2026;16(NA). PMC12972127, F7

Mediating pathways of environmental controls on SOC fractions (POC, MAOC) in semi-dry zones. The diagram displays structural equation model (SEM) pathways and standardized effects (direct, indirect, total effects) of key environmental factors based on bootstrapped SEM results. Numbers adjacent to pathway arrows denote standardized path coefficients, with their significance levels denoted as *** (P < 0.001), ** (P < 0.01), and * (P < 0.05). Red and blue paths represent positive and negative effects, respectively, with path widths scaled to effect sizes. Fisher’s C and P values indicate an overall model fit, where a non-significant P (> 0.05) suggests an adequate fit. d.f., degree of freedom. R2 values represent the variance explained for the response variable (POC or MAOC stocks)
